Reaction: 3 5'-deoxyadenosine + 4 H(+) + 3 L-methionine + 3,8-divinyl protochlorophyllide a = 3 S-adenosyl-L-methionine + Mg-protoporphyrin IX 13-monomethyl ester + H2O
Mass and charge balanced.
Compounds:
- 5'-deoxyadenosine (MNXM1103313; chebi:17319), C10H13N5O3, charge 0, SMILES C[C@H]1O[C@@H](N2C=NC3=C2N=CN=C3N)[C@H](O)[C@@H]1O
- H(+) (MNXM1; mnx:PROTON), H, charge 1, SMILES [H+]
- L-methionine (MNXM738804; chebi:57844), C5H11NO2S, charge 0, SMILES CSCC[C@H]([NH3+])C(=O)[O-]
- 3,8-divinyl protochlorophyllide a (MNXM741307; chebi:58632), C35H28MgN4O5, charge -2, SMILES C=CC1=C(C)C2=CC3=[N+]4C(=C5C6=C(C(=O)[C-]5C(=O)OC)C(C)=C5C=C7C(C=C)=C(C)C8=[N+]7[Mg-2]4(N2C1=C8)N56)C(CCC(=O)[O-])=C3C
- S-adenosyl-L-methionine (MNXM1363767; chebi:59789), C15H23N6O5S, charge 1, SMILES C[S+](CC[C@H]([NH3+])C(=O)[O-])C[C@H]1O[C@@H](N2C=NC3=C2N=CN=C3N)[C@H](O)[C@@H]1O
- Mg-protoporphyrin IX 13-monomethyl ester (MNXM741289; chebi:60491), C35H33MgN4O4, charge -1, SMILES C=CC1=C(C)C2=CC3=[N+]4C(=CC5=C(CCC(=O)OC)C(C)=C6C=C7C(C=C)=C(C)C8=[N+]7[Mg-2]4(N2C1=C8)N65)C(CCC(=O)[O-])=C3C
- H2O (WATER; mnx:WATER), H2O, charge 0, SMILES [H]O[H]

The same reaction in each source database:
- Rhea: Mg-protoporphyrin IX 13-monomethyl ester + 3 S-adenosyl-L-methionine + H2O = 3,8-divinyl protochlorophyllide a + 3 5'-deoxyadenosine + 3 L-methionine + 4 H(+)

Names: anaerobic magnesium-protoporphyrin IX monomethyl ester cyclase
EC numbers: 1.21.98.3 (anaerobic magnesium-protoporphyrin IX monomethyl ester cyclase)
Source identifiers: Rhea 49096
MetaNetX MNXR169329
